# ITGAD+ITGB2
Organism: Homo sapiens

Ligands in cell-cell communication lists:
VCAM1 (Vascular cell adhesion protein 1): listed by Baccin 2019 (via LIANA), CellChatDB v2, LIANA consensus; VCAM signalling; cell-cell contact; PMID 9525279
ICAM3 (Intercellular adhesion molecule 3): listed by CellPhoneDB (via LIANA), LIANA consensus
CCN1 (CCN family member 1): listed by Baccin 2019 (via LIANA)
FN1 (Fibronectin): listed by Baccin 2019 (via LIANA)
ICAM1 (Intercellular adhesion molecule 1): listed by Baccin 2019 (via LIANA)
PLG (Plasminogen): listed by Baccin 2019 (via LIANA)
VTN (Vitronectin): listed by Baccin 2019 (via LIANA)